MNXR202221: reaction in the MetaNetX namespace

Reaction: reduced [NADPH--hemoprotein reductase] + O2 + lanosterol = oxidized [NADPH--hemoprotein reductase] + 32-hydroxylanosterol + H2O
Not balanced or not checked.
Compounds:
- reduced [NADPH--hemoprotein reductase] (MNXM1090405; rheaG:11964)
- O2 (MNXM735438; chebi:15379), O2, charge 0, SMILES O=O
- lanosterol (MNXM736942; chebi:16521), C30H50O, charge 0, SMILES CC(C)=CCC[C@@H](C)[C@H]1CC[C@@]2(C)C3=C(CC[C@]12C)[C@@]1(C)CC[C@H](O)C(C)(C)[C@@H]1CC3
- oxidized [NADPH--hemoprotein reductase] (MNXM1090406; rheaG:11965)
- 32-hydroxylanosterol (MNXM6860; chebi:166806), C30H50O2, charge 0, SMILES CC(C)=CCC[C@@H](C)[C@H]1CC[C@@]2(CO)C3=C(CC[C@]12C)[C@@]1(C)CC[C@H](O)C(C)(C)[C@@H]1CC3
- H2O (WATER; mnx:WATER), H2O, charge 0, SMILES [H]O[H]

The same reaction in each source database:
- Rhea 75103: lanosterol + reduced [NADPH--hemoprotein reductase] + O2 = 32-hydroxylanosterol + oxidized [NADPH--hemoprotein reductase] + H2O + H(+)
